Regulation of L-type Ca2+ channel (LTCC) phosphorylation by psychostimulants
Psychostimulants, L-type Calcium Channels, Kinases, and Phosphatases. Anjali M. Rajadhyaksha, et al. Neuroscientist. ;11(5):494-502. PMC2706980, F4

Regulation of L-type Ca2+ channel (LTCC) phosphorylation by psychostimulants. LTCC phosphorylation and activity are regulated by dopamine D1 and D2 receptors. Stimulation of D1 receptors activates protein kinase A (PKA) that phosphorylates LTCCs, increasing its activity. Stimulation of D2 receptors activates phospholipase C (PLC)/Ca2+pathway that in turn activates the phosphatase, calcineurin (PP2B). PP2B dephosphorylates LTCCs, decreasing its activity. Acute cocaine has been found to phosphorylate the striatal-enriched phosphoprotein, RCS (regulator of calmodulin signaling), also known as ARPP-21. Phospho-RCS acts as an inhibitor of PP2B, is regulated by D2signaling, and has been found to regulate LTCC activity. Hence we speculate that via phospho-RCS, psychostimulants increase phosphorylation of LTCCs, activating LTCC-mediated Ca2+signaling and gene expression.

Automatic matches of the figure's words to Homo sapiens gene names (unchecked): PLCD4, PLCG2, PLCD1, PRKACA, PLCZ1, PRKAR1A, PLCG1, PRKACB, PRKACG, PLCB3, PRKAR2B, PLCB2, PLCD3, PLCB4, PRKAR2A, PRKAR1B, PLCB1, PLCE1
